Organism: Bacillus anthracis

Member: Phosphoenolpyruvate carboxykinase (ATP), gene pckA (BA_5019), UniProt Q81KH8, EC 4.1.1.49
  oxaloacetate + ATP = phosphoenolpyruvate + ADP + CO2 [RHEA:18617]
  Cofactors: Mn(2+)
  Location: Cytoplasm
  Evidence for the pathway: by sequence model
Member: Glucose-6-phosphate isomerase, gene pgi (BA_5130), UniProt Q81K75, EC 5.3.1.9
  alpha-D-glucose 6-phosphate = beta-D-fructose 6-phosphate [RHEA:11816]
  Location: Cytoplasm
  Function: Catalyzes the reversible isomerization of glucose-6-phosphate to fructose-6-phosphate.
  Evidence for the pathway: by sequence model
Member: Triosephosphate isomerase, gene tpiA (BA_5366), UniProt Q81X76, EC 5.3.1.1
  D-glyceraldehyde 3-phosphate = dihydroxyacetone phosphate [RHEA:18585]
  Location: Cytoplasm
  Evidence for the pathway: by sequence model

Pathway: gluconeogenesis (carbohydrate biosynthesis) in Bacillus anthracis.
